MNXR174463: RVV-V component

Reaction: a factor V (MNXM11540) = a factor Va (MNXM8599)
Not balanced or not checked.
EC numbers: 3.4.21.95 (snake venom factor V activator)

The same reaction in each source database:
- ModelSEED rxn18118 (RVV-V component; 3.4.21.95-RXN.c; Factor V-activating proteinase; snake venom factor V activator): Factor-V = Factor-Va
